Text mining of the figure suggests these Homo sapiens genes: FOS, FOSL2, FOSB, JUN, JUND, FOSL1, JUNB

Caption: ER signaling pathways. The classical pathway of ERα action (left) requires direct binding to EREs found in the control regions of estradiol (E2)-regulated genes. The non-classical pathway can involve either nuclear (middle) or membrane (right) signaling. In non-classical nuclear signaling, the ER interacts with other transcription factors, such as the jun/fos complex which binds to AP-1 sites, whereas in the membrane pathway, ER signaling is via alterations in kinase activity.
Paper: Distinct effects of loss of classical estrogen receptor signaling versus complete deletion of estrogen receptor alpha on bone. Farhan A. Syed, et al. Bone. ;49(2):208-216. PMC3117959, Figure 1
Pathway figure: ER signaling pathways
